Text mining of the figure suggests these Homo sapiens genes: GNE, CMAS, NANS, NANP

Caption: Illustration of the sialic acid metabolic pathway in cells and the pathobiological interactions of sialic acid residues on the cell surface.
Paper: Sialyltransferase Inhibitors for the Treatment of Cancer Metastasis: Current Challenges and Future Perspectives. Ser John Lynon P. Perez, et al. Molecules. 2021 Sep;26(18):5673. PMC8470674, F1
Pathway figure: Sialyltransferase Inhibitors for the Treatment of Cancer Metastasis: Current Challenges and Future Perspectives
